A 86929
Carassius auratus, Comparative Toxicogenomics Database, MeSH C095427

A 86929 results in increased activity of protein:
- DRD1 (PMID 8558425)

Interactions in context:
- A 86929 promotes the reaction [DRD1 protein results in increased chemical synthesis of Cyclic AMP] (PMID 8558425)
- A 86929 promotes the reaction [DRD5 protein results in increased chemical synthesis of Cyclic AMP] (PMID 8558425)
